Organism: Clostridium bolteae ATCC BAA-613
Source: RegPrecise 3
Regulator type: RNA regulatory element
Size: 3 genes in 2 operons
Method: comparative genomics reconstruction; positions are relative to the first gene's start codon

Regulated operons:
Operon dapA-dapB
  Element: ATCATAGAGTAGAGG... at -328 (score 98)
  dapA (CLOBOL_04168): Dihydrodipicolinate synthase (EC 4.2.1.52)
  dapB (CLOBOL_04167): Dihydrodipicolinate reductase (EC 1.3.1.26)
Operon alsT
  Element: AGGATGCGATAGAGG... at -338 (score 79.9)
  alsT (CLOBOL_04690): Na+/alanine symporter family transporter

Regulon: Lysine regulon
Biological process: Lysine biosynthesis
Effector: Lysine
Regulator family: RF00168
Regulog: Lysine - Clostridiaceae
